Organism: Homo sapiens
Source: DisGeNet, type

Members (5170):
2, A2M, A2ML1, AAAS, AANAT, AARS1, AARS2, AASS, ABAT, ABCA1, ABCA10, ABCA12, ABCA13, ABCA3, ABCA4, ABCA5, ABCA6, ABCA8, ABCA9, ABCB1, ABCB10, ABCB11, ABCB4, ABCB5, ABCB6, ABCB7, ABCC1, ABCC12, ABCC2, ABCC3, ABCC4, ABCC5, ABCC6, ABCC8, ABCC9, ABCD1, ABCD2, ABCD3, ABCD4, ABCE1, ABCF1, ABCG1, ABCG2, ABCG5, ABHD12, ABHD5, ABL1, ABLIM1, ABO, ABR
ABRA, ABT1, ABTB3, ACAD8, ACAD9, ACADM, ACADS, ACADSB, ACADVL, ACAN, ACAT1, ACBD6, ACD, ACE, ACE2, ACHE, ACIN1, ACKR3, ACO2, ACOT1, ACOT9, ACOX1, ACP5, ACRBP, ACSF3, ACSL1, ACSL4, ACSL6, ACSM1, ACSM3, ACTA1, ACTA2, ACTB, ACTC1, ACTG1, ACTG2, ACTL6A, ACTL6B, ACTN2, ACTN4, ACVR1, ACVR2B, ACVRL1, ACY1, ADA, ADA2, ADAM10, ADAM28, ADAM9, ADAMTS1
ADAMTS13, ADAMTS17, ADAMTS18, ADAMTS8, ADAMTSL2, ADAR, ADARB1, ADARB2, ADCY3, ADCY5, ADCY7, ADCY8, ADCYAP1, ADD1, ADD3, ADGRE5, ADGRG1, ADGRG4, ADGRG6, ADGRV1, ADH1B, ADH1C, ADH7, ADI1, ADIPOQ, ADK, ADM, ADM2, ADNP, ADORA1, ADORA2A, ADRA1B, ADRA2A, ADRA2B, ADRA2C, ADRB1, ADRB2, ADSL, AFF2, AFF3, AFF4, AFG2A, AFG3L2, AFM, AFP, AGA, AGAP1, AGBL1, AGBL4, AGER
AGK, AGL, AGO1, AGO2, AGPAT2, AGPAT3, AGPS, AGR2, AGT, AGTR1, AGTR2, AGXT, AGXT2, AHCY, AHCYL2, AHDC1, AHI1, AHR, AHSG, AICDA, AIFM1, AIMP1, AIP, AIPL1, AIRE, AK1, AK2, AK5, AKAP10, AKAP12, AKAP13, AKAP17A, AKAP4, AKAP5, AKAP6, AKAP7, AKAP9, AKR1B1, AKR1B10, AKR1C1, AKR1C2, AKR1C3, AKR1D1, AKT1, AKT1S1, AKT2, AKT3, ALAD, ALAS1, ALAS2
ALB, ALCAM, ALDH18A1, ALDH1A1, ALDH1A2, ALDH1A3, ALDH1B1, ALDH2, ALDH3A2, ALDH4A1, ALDH5A1, ALDH6A1, ALDH7A1, ALDOA, ALDOB, ALG11, ALG12, ALG13, ALG14, ALG2, ALG3, ALG6, ALG8, ALG9, ALK, ALKBH8, ALMS1, ALOX12, ALOX15, ALOX5, ALOX5AP, ALOXE3, ALPK1, ALPL, ALS2, ALX1, ALX3, ALX4, ALYREF, AMACR, AMBP, AMER1, AMFR, AMH, AMHR2, AMOT, AMPD1, AMPD2, ANGPTL4, ANK1
ANK2, ANK3, ANKFY1, ANKH, ANKK1, ANKRD1, ANKRD11, ANKRD18A, ANKRD26, ANKS6, ANO10, ANO3, ANO4, ANO5, ANP32A, ANPEP, ANTXR1, ANTXR2, ANXA1, ANXA2, ANXA2R, ANXA3, ANXA4, ANXA5, ANXA7, AOAH, AOC1, AOC3, AOPEP, AOX1, AP1S1, AP1S2, AP3B1, AP3B2, AP4B1, AP4E1, AP4M1, AP4S1, AP5Z1, APAF1, APBA2, APC, APC2, APCS, APEX1, APOA1, APOA4, APOB, APOBEC3A, APOBEC3B
APOBEC3C, APOC2, APOC3, APOD, APOE, APOL2, APP, APPL2, APRT, APTX, AQP1, AQP2, AQP3, AQP4, AQP7, AR, ARAF, ARAP3, ARC, ARCN1, AREG, ARF1, ARFGAP1, ARFGAP2, ARFGEF2, ARG1, ARG2, ARHGAP26, ARHGAP31, ARHGAP36, ARHGAP4, ARHGAP45, ARHGAP6, ARHGDIA, ARHGDIB, ARHGEF2, ARHGEF4, ARHGEF5, ARHGEF6, ARHGEF9, ARID1A, ARID1B, ARID2, ARID4A, ARID5B, ARIH1, ARL13B, ARL14EP, ARL6, ARL6IP1
ARL6IP5, ARMC8, ARMC9, ARNT, ARRB2, ARRDC3, ARSA, ARSB, ARSF, ARSL, ARTN, ARV1, ARVCF, ARX, AS3MT, ASAH1, ASAH2, ASAP1, ASB12, ASCC3, ASCL1, ASCL2, ASH1L, ASIC1, ASIC2, ASIP, ASL, ASMT, ASMTL, ASNS, ASPA, ASPH, ASPM, ASPN, ASS1, ASTN1, ASTN2, ASXL1, ASXL2, ASXL3, ASZ1, ATAD3A, ATAD3B, ATCAY, ATF2, ATF3, ATF7IP, ATG101, ATG16L1, ATG2B
ATIC, ATL1, ATM, ATN1, ATOX1, ATP10A, ATP13A2, ATP1A1, ATP1A2, ATP1A3, ATP1B1, ATP2A1, ATP2A2, ATP2A3, ATP2B1, ATP2B3, ATP5F1B, ATP5F1D, ATP5PF, ATP6AP1, ATP6AP2, ATP6V0A2, ATP6V0A4, ATP6V0D2, ATP6V1B1, ATP6V1B2, ATP7A, ATP7B, ATP8A2, ATP8B1, ATP9B, ATPAF2, ATR, ATRX, ATXN1, ATXN10, ATXN2, ATXN3, ATXN3L, ATXN7, ATXN8, ATXN8OS, AUH, AURKA, AURKB, AUTS2, AVP, AVPI1, AVPR1A, AVPR1B
AVPR2, AWAT2, AXIN2, AXL, AZGP1, B2M, B3GALNT2, B3GALT6, B3GAT3, B3GLCT, B4GALNT1, B4GALT1, B4GALT4, B4GALT7, B4GAT1, B9D1, B9D2, BAD, BAG1, BAG3, BAK1, BAP1, BARD1, BASP1, BAX, BAZ2A, BBC3, BBS1, BBS10, BBS12, BBS2, BBS4, BBS5, BBS7, BBS9, BCAP31, BCAR3, BCAS1, BCAT2, BCHE, BCKDHA, BCKDHB, BCKDK, BCL11A, BCL11B, BCL2, BCL2A1, BCL2L1, BCL9, BCOR
BCORL1, BCR, BCS1L, BDKRB1, BDKRB2, BDNF, BDP1, BEAN1, BECN1, BEST1, BFSP2, BGLAP, BGN, BHLHA9, BHLHE40, BHLHE41, BHMT, BICD2, BID, BIN1, BIRC2, BIRC3, BIRC5, BIRC6, BLM, BLTP1, BLVRB, BMAL1, BMI1, BMP15, BMP2, BMP4, BMP7, BMP8A, BMPER, BMPR1A, BMPR1B, BMPR2, BNC2, BNIP3, BOC, BOLA1, BOLA2, BOLA3, BOLL, BOP1, BPIFA1, BPIFA2, BPIFB6, BPNT2
BPTF, BRAF, BRAT1, BRCA1, BRCA2, BRCC3, BRD4, BRF1, BRIP1, BRPF1, BRWD3, BSCL2, BSG, BSN, BSND, BST1, BTD, BTK, BUB1B, C12orf57, C19orf12, C19orf18, C1GALT1C1, C1QA, C1QB, C1QBP, C1QTNF5, C1S, C2CD3, C3, C4A, C4B, C5, C5orf63, C6, C8A, C8B, C9, C9orf72, CA1, CA12, CA2, CA5A, CA8, CABLES1, CABYR, CACNA1A, CACNA1B, CACNA1C, CACNA1D
CACNA1F, CACNA1G, CACNA1H, CACNA1S, CACNA2D1, CACNA2D3, CACNB4, CACNG2, CACUL1, CAD, CADM1, CADPS2, CALB1, CALB2, CALCA, CALCOCO2, CALHM1, CALM1, CALM2, CALML3, CALR, CAMK2A, CAMK2B, CAMK2G, CAMK4, CAMKK1, CAMKK2, CAMKMT, CAMTA1, CANT1, CAP1, CAPN1, CAPN10, CAPN3, CAPNS1, CAPRIN1, CAPZB, CARD8, CARD9, CARS2, CARTPT, CASK, CASP1, CASP10, CASP2, CASP3, CASP7, CASP8, CASP9, CASQ1
CASR, CASZ1, CAT, CAV1, CAV2, CAV3, CAVIN4, CBFB, CBL, CBR1, CBS, CBX1, CBX2, CBX5, CC2D1A, CC2D2A, CCBE1, CCDC134, CCDC22, CCDC28B, CCDC39, CCDC40, CCDC65, CCDC78, CCDC88A, CCDC88C, CCDC91, CCHCR1, CCK, CCKAR, CCKBR, CCL11, CCL17, CCL18, CCL19, CCL2, CCL20, CCL24, CCL3, CCL3L1, CCL4, CCL7, CCL8, CCM2, CCN1, CCN2, CCNA2, CCNB3, CCND1, CCND2
CCND3, CCNDBP1, CCNE1, CCNG1, CCNH, CCNO, CCR1, CCR2, CCR3, CCR4, CCR6, CCR9, CCRL2, CCS, CCSER1, CCT3, CCT5, CCT7, CD109, CD14, CD163, CD2, CD209, CD226, CD27, CD274, CD28, CD34, CD36, CD3D, CD3E, CD4, CD40, CD40LG, CD44, CD55, CD63, CD74, CD79B, CD82, CD83, CD86, CD9, CD96, CD99, CDA, CDC27, CDC42, CDC42BPB, CDC45
CDC6, CDC73, CDCP1, CDH1, CDH10, CDH11, CDH12, CDH13, CDH15, CDH17, CDH2, CDH22, CDH23, CDH3, CDH5, CDH7, CDH9, CDK10, CDK12, CDK13, CDK16, CDK19, CDK2AP2, CDK4, CDK5, CDK5R1, CDK5RAP2, CDK6, CDK8, CDKL2, CDKL5, CDKN1A, CDKN1B, CDKN1C, CDKN2A, CDKN2B, CDKN2C, CDKN2D, CDON, CDS1, CDT1, CEACAM1, CEBPA, CEBPB, CECR2, CELA2A, CELF2, CENPF, CEP104, CEP120
CEP135, CEP152, CEP164, CEP290, CEP41, CEP55, CEP57, CEP63, CEP83, CEP89, CERS6, CERT1, CES1, CES2, CETP, CFAP410, CFAP418, CFAP47, CFAP53, CFB, CFC1, CFD, CFH, CFHR3, CFL1, CFL2, CFLAR, CFP, CFTR, CGA, CGREF1, CHAF1A, CHAF1B, CHAMP1, CHAT, CHCHD10, CHCHD3, CHD1, CHD1L, CHD2, CHD3, CHD4, CHD5, CHD6, CHD7, CHD8, CHEK1, CHEK2, CHFR, CHKB
CHL1, CHMP1A, CHN2, CHRDL1, CHRM2, CHRM3, CHRM5, CHRNA2, CHRNA3, CHRNA4, CHRNA5, CHRNA7, CHRNB2, CHRNB4, CHRNG, CHST14, CHST15, CHST3, CHST6, CHSY1, CHUK, CIB2, CIC, CIDEA, CILP, CISD2, CISH, CITED2, CIZ1, CKAP2L, CKB, CKM, CLCA2, CLCN2, CLCN3, CLCN4, CLCN5, CLCN7, CLCNKA, CLCNKB, CLDN1, CLDN19, CLDN3, CLDN4, CLDN7, CLDN9, CLEC4A, CLEC4D, CLEC4E, CLIC1
CLIC2, CLIC4, CLN3, CLN5, CLN6, CLN8, CLOCK, CLP1, CLPB, CLPP, CLPTM1L, CLSTN2, CLTB, CLU, CLUL1, CMA1, CMC2, CMC4, CNBP, CNDP1, CNKSR1, CNKSR2, CNN3, CNNM2, CNOT3, CNP, CNPPD1, CNPY2, CNR1, CNR2, CNST, CNTN1, CNTN3, CNTN4, CNTNAP2, COA1, COA3, COA5, COA6, COA8, COASY, COG1, COG2, COG4, COG5, COG6, COG7, COG8, COL10A1, COL11A1
COL11A2, COL12A1, COL15A1, COL18A1, COL1A1, COL1A2, COL21A1, COL23A1, COL25A1, COL28A1, COL2A1, COL3A1, COL4A1, COL4A2, COL4A3, COL4A4, COL4A6, COL5A1, COL5A3, COL6A1, COL6A2, COL6A3, COL7A1, COL8A1, COL8A2, COL9A1, COL9A2, COL9A3, COLEC10, COLEC11, COLEC12, COMMD1, COMP, COMT, COP1, COPA, COPS6, COPS7A, COQ2, COQ4, COQ5, COQ6, COQ7, COQ8A, COQ8B, COQ9, CORO1A, COTL1, COX10, COX14
COX15, COX17, COX20, COX4I1, COX4I2, COX5A, COX5B, COX6A1, COX6B1, COX6C, COX7A1, COX7A2, COX7B, COX7B2, COX7C, COX8A, CP, CPA6, CPAMD8, CPAP, CPD, CPE, CPLX1, CPLX2, CPNE3, CPS1, CPSF1, CPT1A, CPT1B, CPT1C, CPT2, CPXCR1, CRABP1, CRADD, CRB1, CRB2, CRBN, CREB1, CREB3L4, CREBBP, CREG1, CRELD1, CRH, CRHBP, CRHR1, CRHR2, CRISPLD2, CRLF2, CRP, CRPPA
CRTC1, CRX, CRY1, CRYAA, CRYAB, CRYBA1, CRYBA4, CRYBB1, CRYBB2, CRYBB3, CRYGC, CRYGD, CRYL1, CRYZ, CS, CSF1, CSF1R, CSF2, CSF2RA, CSF2RB, CSF3, CSF3R, CSMD1, CSMD3, CSN2, CSN3, CSNK1A1, CSNK1E, CSNK1G1, CSNK2A1, CSNK2A2, CSNK2B, CSPP1, CSRNP1, CSRNP3, CSRP1, CSRP3, CST1, CST3, CST6, CST7, CSTB, CSTF2, CTBP1, CTBP2, CTC1, CTCF, CTDP1, CTF1, CTLA4
CTNNA1, CTNNA2, CTNNA3, CTNNB1, CTNND2, CTNS, CTPS2, CTSA, CTSB, CTSC, CTSD, CTSF, CTSK, CTSL, CTTNBP2, CTU1, CTU2, CUBN, CUL2, CUL3, CUL4B, CUL5, CUL7, CUX1, CUX2, CWC27, CWF19L1, CWH43, CX3CL1, CX3CR1, CXCL1, CXCL10, CXCL12, CXCL14, CXCL2, CXCL3, CXCL5, CXCL8, CXCL9, CXCR1, CXCR2, CXCR3, CXCR4, CXorf58, CYB5A, CYB5R3, CYBA, CYBB, CYC1, CYCS
CYGB, CYLD, CYP11A1, CYP11B1, CYP11B2, CYP17A1, CYP19A1, CYP1A1, CYP1A2, CYP1B1, CYP21A2, CYP24A1, CYP26A1, CYP26B1, CYP27A1, CYP27B1, CYP2A6, CYP2B6, CYP2C18, CYP2C19, CYP2C8, CYP2C9, CYP2D6, CYP2E1, CYP2R1, CYP2U1, CYP3A4, CYP3A43, CYP3A5, CYP4B1, CYP4F3, CYP4V2, CYP7B1, D2HGDH, DAB1, DAB2IP, DACT1, DACT2, DAG1, DAO, DAOA, DAP3, DAPK1, DARS2, DAXX, DBH, DBI, DBT, DCAF17, DCAF6
DCAF7, DCBLD2, DCC, DCD, DCDC2, DCHS1, DCHS2, DCLK1, DCN, DCSTAMP, DCTN1, DCTN4, DCUN1D3, DCX, DCXR, DDAH1, DDB1, DDB2, DDC, DDHD1, DDHD2, DDIT3, DDIT4, DDOST, DDR1, DDR2, DDX1, DDX11, DDX3X, DDX41, DDX53, DDX54, DDX59, DEAF1, DECR1, DEFA5, DEFB1, DEGS1, DEK, DELEC1, DENND5A, DEPDC5, DEPP1, DES, DGCR8, DGKH, DGKK, DGKQ, DGUOK, DHCR24
DHCR7, DHDDS, DHDH, DHFR, DHH, DHODH, DHRSX, DHTKD1, DHX30, DIABLO, DIAPH1, DIAPH2, DICER1, DIO1, DIO2, DIO3, DIP2B, DIPK2A, DIS3L2, DISC1, DISP1, DIXDC1, DKC1, DKK1, DLAT, DLC1, DLD, DLEC1, DLG1, DLG2, DLG3, DLG4, DLGAP1, DLGAP2, DLK1, DLL1, DLL3, DLL4, DLST, DLX1, DLX2, DLX5, DLX6, DMBT1, DMD, DMP1, DMPK, DMRT1, DMXL2, DNA2
DNAAF1, DNAAF11, DNAAF19, DNAAF2, DNAAF3, DNAAF4, DNAAF5, DNAH11, DNAH5, DNAH8, DNAI1, DNAI2, DNAI7, DNAJA1, DNAJB11, DNAJB6, DNAJC10, DNAJC12, DNAJC19, DNAJC3, DNAJC5, DNAJC7, DNAL1, DNASE1L2, DNASE1L3, DNM1, DNM1L, DNM2, DNMT1, DNMT3A, DNMT3B, DOCK1, DOCK11, DOCK3, DOCK4, DOCK6, DOCK7, DOCK8, DOK1, DOK2, DOK3, DOLK, DONSON, DPAGT1, DPF1, DPF2, DPF3, DPM1, DPM2, DPM3
DPP10, DPP6, DPPA3, DPYD, DPYSL2, DRC1, DRD1, DRD2, DRD3, DRD4, DRD5, DSC2, DSC3, DSCAM, DSG1, DSG2, DSP, DSPP, DTL, DTNBP1, DTX2, DTX3, DUSP5, DUSP6, DUX4, DVL1, DVL3, DYM, DYNC1H1, DYNC1I1, DYNC2H1, DYNC2I1, DYNC2I2, DYNC2LI1, DYNLT2B, DYRK1A, DYRK2, DYSF, DZIP1L, E2F1, EAF2, EARS2, EBF3, EBI3, EBP, ECE1, ECEL1, ECHS1, ECSIT, EDA
EDN1, EDN3, EDNRA, EDNRB, EED, EEF1A1, EEF1A2, EEF1B2, EEF2, EFEMP1, EFEMP2, EFHD1, EFNA1, EFNB1, EFNB2, EFTUD2, EGF, EGFR, EGLN3, EGR1, EGR2, EHBP1, EHF, EHHADH, EHMT1, EHMT2, EI24, EIF2AK1, EIF2AK2, EIF2AK3, EIF2AK4, EIF2B1, EIF2B2, EIF2B3, EIF2B4, EIF2B5, EIF2S1, EIF2S2, EIF2S3, EIF3A, EIF3B, EIF3H, EIF3I, EIF4A1, EIF4A3, EIF4E, EIF4EBP1, EIF4G1, EIF5A, EIF6
EIPR1, ELAC2, ELANE, ELK1, ELK3, ELN, ELOVL4, ELOVL5, ELP1, ELP2, ELP3, ELP4, EMD, EMG1, EML1, EML4, EMP1, EMP3, EMSY, EMX2, EN1, EN2, ENG, ENO1, ENO2, ENO3, ENOX2, ENPP1, ENPP5, ENTPD1, EOGT, EOMES, EP300, EPAS1, EPB41L1, EPB41L3, EPCAM, EPG5, EPHA1, EPHA2, EPHA3, EPHB4, EPHX1, EPHX2, EPHX3, EPM2A, EPO, EPOR, EPPK1, EPRS1
EPS8L3, ERAL1, ERAP1, ERBB2, ERBB3, ERBB4, ERCC1, ERCC2, ERCC3, ERCC4, ERCC5, ERCC6, ERCC6L2, ERCC8, ERF, ERG, ERGIC3, ERLIN2, ERMARD, ERP29, ERP44, ESCO2, ESM1, ESPL1, ESPN, ESR1, ESR2, ESRRA, ESX1, ETFA, ETFB, ETFDH, ETHE1, ETS2, ETV1, ETV3, ETV4, ETV5, ETV6, EVC, EVC2, EVL, EWSR1, EXO1, EXOC3L2, EXOSC2, EXOSC3, EXOSC5, EXT1, EXT2
EXTL3, EYA1, EYA4, EZH2, EZR, F10, F11, F12, F2, F2R, F3, F5, F7, F8, FA2H, FAAH, FAAH2, FABP3, FABP4, FABP7, FADD, FADS1, FADS2, FAF2, FAH, FAM111A, FAM111B, FAM120C, FAM161A, FAM168A, FAM184A, FAM184B, FAM20A, FAM20C, FAM210A, FAM47B, FAM83H, FAN1, FANCA, FANCB, FANCC, FANCD2, FANCE, FANCF, FANCG, FANCI, FANCL, FANCM, FAR1, FARP1
FARP2, FARS2, FAS, FASLG, FASN, FASTKD2, FAT1, FAT4, FBL, FBLN1, FBLN2, FBLN5, FBN1, FBN2, FBP1, FBP2, FBXL4, FBXO25, FBXO40, FBXO44, FBXO7, FBXO8, FBXW4, FBXW7, FBXW8, FCER1A, FCER2, FCGBP, FCGR1A, FCGR2B, FCN3, FDFT1, FDX2, FDXR, FECH, FEN1, FERMT2, FERMT3, FERRY3, FEV, FEZ1, FGA, FGD1, FGD4, FGD5, FGF10, FGF12, FGF14, FGF2, FGF3
FGF4, FGF8, FGF9, FGFR1, FGFR1OP2, FGFR2, FGFR3, FGFR4, FGG, FH, FHIT, FHL1, FHL2, FHL5, FHOD3, FIBP, FIG4, FILIP1, FJX1, FKBP14, FKBP15, FKBP2, FKBP5, FKBP6, FKBPL, FKRP, FKTN, FLAD1, FLCN, FLNA, FLNB, FLNC, FLT1, FLT4, FLVCR1, FLVCR2, FMN2, FMR1, FN1, FOLH1, FOLR1, FOLR2, FOS, FOSB, FOSL2, FOXA1, FOXA2, FOXA3, FOXC1, FOXC2
FOXE1, FOXE3, FOXF1, FOXF2, FOXG1, FOXI1, FOXL2, FOXM1, FOXN1, FOXO1, FOXO3, FOXP1, FOXP2, FOXP3, FOXP4, FOXQ1, FOXR2, FOXRED1, FPGS, FRAS1, FREM1, FREM2, FRMD4A, FRMD7, FRMPD4, FRY, FSD1, FST, FTCD, FTH1, FTL, FTO, FTSJ1, FUCA1, FURIN, FUT2, FUT8, FUZ, FXN, FXYD2, FYCO1, FYN, FZD2, FZD3, FZD4, FZD6, G0S2, G6PC3, G6PD, GAA
GAB3, GABBR1, GABBR2, GABPA, GABRA1, GABRA2, GABRA3, GABRA4, GABRA5, GABRA6, GABRB1, GABRB2, GABRB3, GABRD, GABRG2, GABRG3, GABRQ, GABRR2, GAD1, GAD2, GADD45A, GADD45B, GADL1, GAGE1, GAL, GALC, GALE, GALK1, GALNS, GALNT12, GALNT3, GALNTL5, GALT, GAMT, GAN, GAP43, GAPDH, GAR1, GARS1, GAS2, GAS6, GAS8, GAST, GATA1, GATA2, GATA3, GATA4, GATA5, GATA6, GATAD1
GATAD2B, GATB, GATC, GATM, GBA1, GBA2, GBA3, GBE1, GC, GCC1, GCDH, GCG, GCH1, GCK, GCLC, GCNT1, GCSH, GDA, GDAP1, GDF1, GDF10, GDF15, GDF2, GDF3, GDF5, GDF6, GDI1, GDNF, GEMIN4, GFAP, GFER, GFM1, GFM2, GFPT1, GGCX, GGH, GGT1, GH1, GHR, GHRL, GHSR, GIGYF2, GINS2, GJA1, GJA3, GJA4, GJA5, GJA8, GJB1, GJB2
GJB3, GJB5, GJC1, GJC2, GJD2, GJE1, GK, GKN1, GLA, GLB1, GLDC, GLE1, GLI1, GLI2, GLI3, GLIS2, GLIS3, GLMN, GLO1, GLP1R, GLRA1, GLRA2, GLRX5, GLS, GLUD1, GLUL, GLYCAM1, GLYCTK, GM2A, GMPPA, GMPPB, GMPR2, GNA11, GNA12, GNAI1, GNAI2, GNAI3, GNAL, GNAO1, GNAQ, GNAS, GNB1, GNB1L, GNB3, GNB4, GNB5, GNE, GNG5, GNG7, GNG8
GNMT, GNPAT, GNPTAB, GNPTG, GNRH1, GNRHR, GNS, GOLGA4, GOLGA6L7, GON4L, GORAB, GOSR2, GP1BA, GP1BB, GPAA1, GPC3, GPC4, GPC5, GPC6, GPER1, GPHN, GPI, GPN1, GPNMB, GPR155, GPR179, GPR50, GPR52, GPR55, GPRASP1, GPRC5D, GPSM1, GPSM2, GPT, GPX1, GPX2, GPX3, GPX4, GRB14, GRB7, GREB1, GREM1, GRHL3, GRHPR, GRIA1, GRIA2, GRIA3, GRIA4, GRID1, GRID2
GRIK2, GRIK3, GRIK4, GRIN1, GRIN2A, GRIN2B, GRIP1, GRK2, GRK5, GRM1, GRM2, GRM3, GRM5, GRM6, GRM7, GRM8, GRN, GRP, GRPEL1, GRPR, GSC, GSK3B, GSKIP, GSN, GSPT2, GSR, GSS, GSTA1, GSTA4, GSTA5, GSTCD, GSTK1, GSTM1, GSTM2, GSTM3, GSTM4, GSTM5, GSTO1, GSTO2, GSTP1, GSTT1, GSTT2, GSTZ1, GTF2H5, GTF2IRD1, GTF3A, GTF3C3, GTPBP3, GTPBP8, GUCA2B
GUCD1, GUCY1A1, GUCY1A2, GUCY2C, GULP1, GUSB, GYG1, GYPA, GYS2, GZMB, H1-2, H1-4, H2AX, H2BC12, H2BC7, H3-3A, H3-4, H4C4, HACD1, HACE1, HADH, HADHA, HADHB, HAMP, HAND1, HAND2, HAO1, HAPLN1, HARS1, HARS2, HAUS7, HAVCR1, HAX1, HBA2, HBB, HBEGF, HBG1, HBG2, HCAR2, HCAR3, HCCS, HCFC1, HCN1, HCN4, HCRT, HCRTR1, HDAC1, HDAC2, HDAC3, HDAC4
HDAC5, HDAC6, HDAC8, HDAC9, HDGF, HDLBP, HEBP2, HECW2, HEPACAM, HERC1, HERC2, HERC3, HERPUD1, HES1, HES5, HES6, HESX1, HEXA, HEXB, HEY1, HEY2, HEYL, HFE, HGF, HGSNAT, HHAT, HHEX, HHIP, HIBCH, HIC1, HIF1A, HIGD2A, HIKESHI, HILPDA, HINT1, HIP1, HIPK1, HIPK2, HIVEP2, HIVEP3, HK1, HK3, HLA-A, HLA-B, HLA-C, HLA-DPB1, HLA-DQA1, HLA-DQB1, HLA-DRB1, HLA-DRB4
HLA-DRB5, HLA-E, HLCS, HMGA1, HMGA2, HMGB1, HMGB3, HMGCL, HMGCR, HMGCS2, HMGN5, HMMR, HMOX1, HMX1, HNF1B, HNF4A, HNRNPA1, HNRNPAB, HNRNPDL, HNRNPH1, HNRNPH2, HNRNPK, HNRNPL, HNRNPR, HNRNPU, HOGA1, HOMER1, HOMER2, HOMER3, HOXA1, HOXA10, HOXA11, HOXA13, HOXA2, HOXA3, HOXA5, HOXA9, HOXB1, HOXB13, HOXB9, HOXC13, HOXD1, HOXD10, HOXD11, HOXD12, HOXD13, HOXD3, HOXD9, HP, HPD
HPGD, HPGDS, HPN, HPRT1, HPS1, HPSE, HPSE2, HPX, HRAS, HRG, HRH2, HRH3, HRH4, HS3ST4, HS6ST2, HSD11B1, HSD11B2, HSD17B1, HSD17B10, HSD17B2, HSD17B3, HSD17B4, HSD3B1, HSD3B2, HSD3B7, HSDL2, HSF1, HSF4, HSP90AA1, HSP90AB1, HSP90B1, HSPA12A, HSPA14, HSPA1A, HSPA1B, HSPA2, HSPA4, HSPA5, HSPA8, HSPA9, HSPB1, HSPB6, HSPB8, HSPD1, HSPE1, HSPG2, HSPH1, HTN1, HTR1A, HTR1B
HTR1D, HTR2A, HTR2B, HTR2C, HTR3A, HTR3B, HTR3C, HTR4, HTR5A, HTR6, HTR7, HTRA1, HTRA2, HTT, HUWE1, HYAL1, HYCC1, HYDIN, HYLS1, IARS1, IARS2, IBA57, IBSP, ICAM1, ICAM2, ICAM5, ICE2, ID1, ID2, ID3, ID4, IDH1, IDH2, IDH3B, IDO1, IDS, IDUA, IER2, IER3, IER3IP1, IFIH1, IFITM5, IFNA13, IFNA2, IFNAR1, IFNAR2, IFNB1, IFNG, IFNGR1, IFNL3
IFT122, IFT140, IFT172, IFT43, IFT52, IFT80, IFT81, IFT88, IGBP1, IGF1, IGF1R, IGF2, IGF2BP3, IGF2R, IGFALS, IGFBP1, IGFBP2, IGFBP3, IGFBP5, IGFBP6, IGFBP7, IGHMBP2, IGSF1, IGSF21, IGSF5, IHH, IKBKB, IKBKG, IKZF1, IL10, IL11, IL11RA, IL12A, IL12B, IL12RB2, IL13, IL13RA2, IL15, IL16, IL17A, IL17RC, IL17RD, IL18, IL18R1, IL18RAP, IL19, IL1A, IL1B, IL1R1, IL1R2
IL1RAP, IL1RAPL1, IL1RAPL2, IL1RN, IL2, IL23R, IL24, IL27, IL2RA, IL2RB, IL3, IL31RA, IL32, IL33, IL3RA, IL4, IL4R, IL5, IL5RA, IL6, IL6R, IL6ST, IL7, IL9R, ILF2, ILK, IMMP2L, IMPA2, INA, INAVA, INF2, ING1, ING4, INHBA, INPP1, INPP4A, INPP5A, INPP5E, INPP5K, INPPL1, INS, INSIG1, INSR, INTS1, INTS4, INTS6L, INTS8, INVS, IPO7, IPP
IQCB1, IQGAP1, IQGAP2, IQSEC1, IQSEC2, IRAK1, IRAK4, IRF1, IRF6, IRGM, IRS1, IRS2, IRX1, IRX2, IRX3, IRX4, IRX5, ISCA2, ISCU, ISL1, ISYNA1, ITCH, ITGA2B, ITGA3, ITGA4, ITGA5, ITGA7, ITGA8, ITGAL, ITGAV, ITGB1, ITGB1BP1, ITGB2, ITGB3, ITGB4, ITGB5, ITGB6, ITGB8, ITIH1, ITIH4, ITIH6, ITK, ITM2B, ITPA, ITPR1, ITSN1, ITSN2, IVD, IVL, IVNS1ABP
JADE2, JAG1, JAG2, JAGN1, JAK1, JAK2, JAK3, JAKMIP1, JAM3, JAZF1, JMJD1C, JPH3, JUN, JUNB, JUND, JUP, KANK1, KANSL1, KARS1, KAT2B, KAT5, KAT6A, KAT6B, KATNAL2, KATNB1, KBTBD13, KCNA1, KCNA2, KCNB1, KCNC1, KCNC3, KCND1, KCND3, KCNE1, KCNH1, KCNH2, KCNH5, KCNH6, KCNJ1, KCNJ10, KCNJ11, KCNJ2, KCNJ5, KCNJ6, KCNK12, KCNK3, KCNK9, KCNMA1, KCNMB1, KCNQ1
KCNQ2, KCNQ3, KCNQ5, KCNT1, KCTD1, KCTD12, KCTD3, KCTD7, KDELR1, KDM1A, KDM2A, KDM3B, KDM5A, KDM5B, KDM5C, KDM6A, KDM6B, KDR, KEAP1, KERA, KIAA0586, KIAA0753, KIDINS220, KIF11, KIF14, KIF1A, KIF1B, KIF1C, KIF21A, KIF22, KIF26B, KIF2A, KIF3A, KIF4A, KIF5A, KIF5B, KIF5C, KIF7, KIFBP, KIR3DL1, KIRREL3, KISS1, KISS1R, KIT, KITLG, KL, KLF1, KLF12, KLF14, KLF15
KLF2, KLF4, KLF5, KLF6, KLF8, KLF9, KLHL15, KLHL21, KLHL34, KLHL40, KLHL41, KLHL5, KLHL7, KLHL9, KLK1, KLK10, KLK2, KLK3, KLK5, KLKP1, KMT2A, KMT2B, KMT2C, KMT2D, KMT2E, KMT5B, KNG1, KNL1, KPNB1, KPTN, KRAS, KRIT1, KRT1, KRT10, KRT12, KRT14, KRT15, KRT16, KRT17, KRT18, KRT19, KRT20, KRT3, KRT5, KRT6B, KRT71, KRT8, KYAT1, KYNU, L1CAM
L2HGDH, LACTB, LAMA1, LAMA2, LAMA3, LAMA4, LAMB1, LAMB2, LAMB3, LAMC1, LAMC2, LAMC3, LAMP2, LAMTOR5, LARGE1, LARP7, LARS2, LAS1L, LASP1, LAT, LATS1, LBR, LBX1, LCE2B, LCN2, LDAH, LDB3, LDHA, LDHAL6B, LDHB, LDHC, LDLR, LDLRAD3, LEF1, LEFTY2, LEMD3, LEP, LEPR, LETM1, LFNG, LGALS3, LGALS7B, LGI1, LGI4, LGR5, LGR6, LHB, LHCGR, LHFPL3, LHX1
LHX3, LHX4, LIAS, LIF, LIFR, LIG1, LIG4, LIMCH1, LIMD2, LIMK1, LIMS2, LIN28A, LIN28B, LIN7A, LINGO2, LINS1, LIPC, LIPT1, LIPT2, LITAF, LLGL1, LLGL2, LMBRD1, LMNA, LMNTD1, LMO1, LMOD2, LMOD3, LMTK2, LMX1B, LNPEP, LONP1, LORICRIN, LOX, LOXHD1, LOXL1, LOXL2, LOXL4, LPA, LPAR1, LPL, LRAT, LRCH1, LRG1, LRMDA, LRP1, LRP1B, LRP2, LRP4, LRP5

Category: group (part 1 of 2)